A human gene variant entry

[Variations]
* mutations; OmimVar: 606418

[Networks]
* Cholesterol biosynthesis (nt06034)

[Diseases]
* Desmosterolosis (H00617)

This variant is DHCR24 deficiency.
KEGG variant 1718v1, Homo sapiens
Type: Loss of function
Gene: DHCR24  delta(24)-sterol reductase precursor

[References]
* Waterham HR et al. Mutations in the 3beta-hydroxysterol Delta24-reductase gene cause desmosterolosis, an autosomal recessive disorder of cholesterol biosynthesis. Am J Hum Genet 69:685-94 (2001) PMID:11519011
